Relations of Homo sapiens GLI3 in Comparative Toxicogenomics Database, through Pathway Commons
Pathway Commons computed the links between genes from records about chemicals. Many just mean that two genes share a chemical or a treatment in the cited papers.

GLI3 controls expression of KIT.
GLI3 has its expression controlled by AGT; MIR107 [PMID 28238728]; NOG [PMID 27188386].
GLI3 has its state changed by ABCC1 [PMID 12018890, 23052202, 27793025]; AQP9 [PMID 15336539, 16968895, 19100828, 23563754, 25953102, 27793025]; CSF3 [PMID 22940758, 27793025]; SLC2A1 [PMID 17064664, 27793025].
GLI3 is affected by (-)-epigallocatechin 3-gallate [PMID 22079256]; 17beta-estradiol [PMID 19484750]; Arsenic [PMID 25304211, 28615018, 31739468]; Arsenic Trioxide [PMID 27793025]; CGP 52608 [PMID 28238834]; Copper [PMID 20971185]; Delta(9)-tetrahydrocannabinol [PMID 29691375]; FREE Fe [PMID 31739468]; Iron [PMID 31739468]; Lactic Acid [PMID 30851411]; N(alpha)-methyl-L-tryptophan [PMID 31054353]; aflatoxin B1 [PMID 27153756, 30157460]; androgen [PMID 26710974]; antimycin A [PMID 33512557]; aristolochic acid A [PMID 33212167]; azoxystrobin [PMID 33512557]; benzo[a]pyrene [PMID 21714911, 27901495, 32234424]; benzo[a]pyrene diol epoxide I [PMID 19150397, 20382639]; bisphenol A [PMID 25181051, 28238728, 31601247]; cadmium atom [PMID 35301059]; caffeine [PMID 35688186]; captopril [PMID 31181250]; chromium(6+) [PMID 30690063]; cisplatin [PMID 19561079, 21603599]; cyclosporin A [PMID 33631201].
GLI3 is affected by deguelin [PMID 33512557]; dorsomorphin [PMID 27188386]; fenpyroximate [PMID 33512557]; goralatide [PMID 31181250]; melphalan [PMID 22363485]; methylmercury chloride [PMID 28001369]; mono(2-ethylhexyl) phthalate [PMID 26710974]; paracetamol [PMID 26690555]; phenylmercury acetate [PMID 27188386]; picoxystrobin [PMID 33512557]; potassium chromate [PMID 22079256, 22714537]; pyrimidifen [PMID 33512557]; rotenone [PMID 33512557]; succimer [PMID 26378955]; sunitinib [PMID 31533062]; trichostatin A [PMID 22723015, 24935251]; valproic acid [PMID 24935251, 25979313, 28001369, 29154799].
GLI3 is in a complex with KIT; RORA.